# Ethylbenzene <=> Styrene + 2 H+
KEGG reaction R05424

[Equation]
Ethylbenzene <=> Styrene + 2 H+

[Compounds]
* H+ (C00080, H)
* Styrene (C07083, C8H8)
* Ethylbenzene (C07111, C8H10)

[Substrate-product pairs]
* Styrene / Ethylbenzene (RC01376)

[Pathways]
* Ethylbenzene degradation (map00642)
* Microbial metabolism in diverse environments (map01120)

[Enzymes]
* naphthalene 1,2-dioxygenase (EC 1.14.12.12)

[Orthologs]
* naphthalene 1,2-dioxygenase ferredoxin component (nahAb, nagAb, K14578)
* naphthalene 1,2-dioxygenase subunit alpha (nahAc, ndoB, K14579)
* naphthalene 1,2-dioxygenase subunit beta (nahAd, ndoC, K14580)
* naphthalene 1,2-dioxygenase ferredoxin reductase component (nahAa, nagAa, K14581)

[Comment]
* desaturation reaction
* Ref.:1. Appl Environ Microbiol 1996; 62(9): 3101-3106
